ThiR regulon
Thermococcus sibiricus MM 739, RegPrecise 3

Biological process: Thiamine transport; Thiamine biosynthesis
Effector: Thiamine phosphate
Regulator family: [Other]
Regulator locus tag: TSIB_0198
Regulog: ThiR - Thermococcales
Regulator type: Transcription factor
Regulation mode: repressor
Size: 10 genes in 3 operons
Method: comparative genomics reconstruction; positions are relative to the first gene's start codon

Regulated operons:
- cytX-tenA1-thiM-thiE-thiW-thiDN. Site: ATAACTTGGTTTT at -70 (score 5.1). Genes: cytX (TSIB_0467): Hydroxymethylpyrimidine transporter CytX; tenA1 (TSIB_0466): Thiaminase II (EC 3.5.99.2); thiM (TSIB_0465): Hydroxyethylthiazole kinase (EC 2.7.1.50); thiE (TSIB_0464): Thiamin-phosphate pyrophosphorylase (EC 2.5.1.3); thiW (TSIB_0463): Thiazole transporter ThiW; thiDN (TSIB_0462): Phosphomethylpyrimidine kinase (EC 2.7.4.7) / Thiamin-phosphate synthase ThiN (EC 2.5.1.3).
- thiR-TSIB_0199-yjbQ. Site: ATAACTGAGTTTT at -37 (score 5.2). Genes: thiR (TSIB_0198): Thiamin-phosphate synthase-like transcriptional regulator ThiR; TSIB_0199: hypothetical protein; yjbQ (TSIB_0200): YjbQ (alternate ThiE).
- thiB. Sites: AGAACAGAGTTAT at -36 (score 4.5); AAAAATTAGTTTT at -15 (score 4.9). Genes: thiB (TSIB_0369): Thiamin ABC transporter, substrate-binding component.
